Candidate Homo sapiens genes, from OCR of the figure and alias matching: ACE2, ACE, DAP

Caption: The traditional (right hand side, orange background) and alternative (left hand side, blue background) renin‐angiotensin‐aldosterone system pathway. ACE, angiotensin converting enzyme; ACE2, angiotensin converting enzyme 2; AmP, aminopeptidase; Ang1‐5, angiotensin 1‐5; Ang1‐7, angiotensin 1‐7; Ang1‐9, angiotensin 1‐9; DAP, aspartyl aminopeptidase; NEP, neutral endopeptidase
Paper: Effect of angiotensin receptor blockers and angiotensin converting enzyme 2 on plasma equilibrium angiotensin peptide concentrations in dogs with heart disease. Éva Larouche‐Lebel, et al. J Vet Intern Med. 2021 Jan-Feb;35(1):22-32. PMC7848346, F1
Pathway figure: Traditional (right hand side, orange background) and alternative (left hand side, blue background) renin‐angiotensin‐aldosterone system pathway
